A compound

Properties
* Formula: C14H14ClN3O4S2
* Exact mass: 387.0114
* Mol weight: 387.8617

The compound described above: Benzylhydrochlorothiazide
KEGG compound C12675

Comment
* Same as: D01246

Cross-references
* CAS: 1824-50-6
* PubChem: 583065
* ChEBI: 31269
* NIKKAJI: J7.784D
